Organism: Homo sapiens
Source: PhosphoSitePlus regulatory sites

Modified sites with a known effect (3):
- K162 ubiquitylation: DYLECSAkTKEGVRE | domain Ras | function: protein degradation | process: cytoskeletal reorganization | PMID 29358211
- K181 ubiquitylation: ATRAALQkRYGSQNG | function: protein degradation | process: cytoskeletal reorganization | PMID 29358211
- S185 phosphorylation: ALQKRYGsQNGCINC | function: molecular association, regulation; activity, inhibited | process: endocytosis, induced; cytoskeletal reorganization | protein binding: PKN1 (disrupted) | note: S185A mutant blocks NGF induced macropinocytosis | PMID 18590726; 27503856

Protein: RHOB (ras homolog family member B)
Protein type: G protein; G protein, monomeric; G protein, monomeric, Rho; Motility/polarity/chemotaxis; Tumor suppressor
UniProt: P62745
